GMP biosynthesis in Nitratidesulfovibrio vulgaris (strain ATCC 29579 / DSM 644 / CCUG 34227 / NCIMB 8303 / VKM B-1760 / Hildenborough) (Desulfovibrio vulgaris)

Class: Purine metabolism

Sub-pathway: GMP from XMP (L-Gln route)
Step 1 of 1: GMP synthase [glutamine-hydrolyzing], gene guaA (DVU_1043), UniProt Q72D86, EC 6.3.5.2
  XMP + L-glutamine + ATP + H2O = GMP + L-glutamate + AMP + diphosphate + 2 H(+) [RHEA:11680]
  Evidence for the pathway: by sequence model
